Bi-directional regulatory effects of the STING pathway in colon cancer development
Context-dependent actions of STING pathway in colitis and associated colon cancer. Jiaorong Qu, et al. Genes Dis. 2026 Jul;13(4). PMC13058994, F2

Bi-directional regulatory effects of the STING pathway in colon cancer development. STING activation in tumor cells suppresses colon cancer development, whereas STING deficiency in Lysm+ and CD11c+ cells exerts a pathogenic effect on the development of colon cancers by disturbing the balance of intestinal flora, suggesting the beneficial role of STING in the treatment of colon cancers. However, myeloid STING knockout before the occurrence of inflammation rather alleviates AOM/DSS-induced colon cancer, indicating the importance of the time point of myeloid STING deletion. Non-canonical NF-κB activation dependent on the STING pathway in dendritic cells (DC) and STING stimulation in monocytic-myeloid-derived suppressor cells (M-MDSC) results in tumor radiotherapy resistance, indicating a compensatory immunosuppressive effect in the radiotherapy of colon cancers

Text mining of the figure suggests these Homo sapiens genes: CCR2, NLRP3, IL1B, CCL5, CXCL2, CXCL10, STAT3, SYK, CXCL13, CCR6
